iEcDH1_1363: Transport, Inner Membrane (part 1 of 2)
Organism: Escherichia coli DH1
339 reactions and 247 genes.
The model file names no subsystems; reactions are grouped by the subsystem or pathway that their identifiers have in BiGG, VMH, KEGG or MetaCyc, so a group may be only a fragment of its pathway.

- 2,3-diaminopropionate [periplasm] + H+ [periplasm] => 2,3-diaminopropionate [cytosol] + H+ [cytosol]. 2,3-diaminopropionate transport in via proton symport, no gene assigned.
- 2-dodecanoyl-sn-glycerol 3-phosphate [periplasm] => 2-dodecanoyl-sn-glycerol 3-phosphate [cytosol]. 2-Acyl-sn-glycero-3-phosphatidate (n-C12:0) transporter via facilitated diffusion (periplasm), encoded by EcDH1_0855.
- 2-tetradecanoyl-sn-glycerol 3-phosphate [periplasm] => 2-tetradecanoyl-sn-glycerol 3-phosphate [cytosol]. 2-Acyl-sn-glycero-3-phosphatidate (n-C14:0) transporter via facilitated diffusion (periplasm), encoded by EcDH1_0855.
- 2-tetradec-7-enoyl-sn-glycerol 3-phosphate [periplasm] => 2-tetradec-7-enoyl-sn-glycerol 3-phosphate [cytosol]. 2-Acyl-sn-glycero-3-phosphatidate (n-C14:1) transporter via facilitated diffusion (periplasm), encoded by EcDH1_0855.
- 2-hexadecanoyl-sn-glycerol 3-phosphate [periplasm] => 2-hexadecanoyl-sn-glycerol 3-phosphate [cytosol]. 2-Acyl-sn-glycero-3-phosphatidate (n-C16:0) transporter via facilitated diffusion (periplasm), encoded by EcDH1_0855.
- 2-hexadec-9-enoyl-sn-glycerol 3-phosphate [periplasm] => 2-hexadec-9-enoyl-sn-glycerol 3-phosphate [cytosol]. 2-Acyl-sn-glycero-3-phosphatidate (n-C16:1) transporter via facilitated diffusion (periplasm), encoded by EcDH1_0855.
- 2-octadecanoyl-sn-glycerol 3-phosphate [periplasm] => 2-octadecanoyl-sn-glycerol 3-phosphate [cytosol]. 2-Acyl-sn-glycero-3-phosphatidate (n-C18:0) transporter via facilitated diffusion (periplasm), encoded by EcDH1_0855.
- 2-octadec-11-enoyl-sn-glycerol 3-phosphate [periplasm] => 2-octadec-11-enoyl-sn-glycerol 3-phosphate [cytosol]. 2-Acyl-sn-glycero-3-phosphatidate (n-C18:1) transporter via facilitated diffusion (periplasm), encoded by EcDH1_0855.
- 2-Acyl-sn-glycero-3-phosphoethanolamine (n-C12:0) [periplasm] => 2-Acyl-sn-glycero-3-phosphoethanolamine (n-C12:0) [cytosol]. 2-Acyl-sn-glycero-3-phosphoethanolamine (n-C12:0) transporter via facilitated diffusion (periplasm), encoded by EcDH1_0855.
- 2-Acyl-sn-glycero-3-phosphoethanolamine (n-C14:0) [periplasm] => 2-Acyl-sn-glycero-3-phosphoethanolamine (n-C14:0) [cytosol]. 2-Acyl-sn-glycero-3-phosphoethanolamine (n-C14:0) transporter via facilitated diffusion (periplasm), encoded by EcDH1_0855.
- 2-Acyl-sn-glycero-3-phosphoethanolamine (n-C14:1) [periplasm] => 2-Acyl-sn-glycero-3-phosphoethanolamine (n-C14:1) [cytosol]. 2-Acyl-sn-glycero-3-phosphoethanolamine (n-C14:1) transporter via facilitated diffusion (periplasm), encoded by EcDH1_0855.
- 2-Acyl-sn-glycero-3-phosphoethanolamine (n-C16:0) [periplasm] => 2-Acyl-sn-glycero-3-phosphoethanolamine (n-C16:0) [cytosol]. 2-Acyl-sn-glycero-3-phosphoethanolamine (n-C16:0) transporter via facilitated diffusion (periplasm), encoded by EcDH1_0855.
- 2-Acyl-sn-glycero-3-phosphoethanolamine (n-C16:1) [periplasm] => 2-Acyl-sn-glycero-3-phosphoethanolamine (n-C16:1) [cytosol]. 2-Acyl-sn-glycero-3-phosphoethanolamine (n-C16:1) transporter via facilitated diffusion (periplasm), encoded by EcDH1_0855.
- 2-Acyl-sn-glycero-3-phosphoethanolamine (n-C18:0) [periplasm] => 2-Acyl-sn-glycero-3-phosphoethanolamine (n-C18:0) [cytosol]. 2-Acyl-sn-glycero-3-phosphoethanolamine (n-C18:0) transporter via facilitated diffusion (periplasm), encoded by EcDH1_0855.
- 2-Acyl-sn-glycero-3-phosphoethanolamine (n-C18:1) [periplasm] => 2-Acyl-sn-glycero-3-phosphoethanolamine (n-C18:1) [cytosol]. 2-Acyl-sn-glycero-3-phosphoethanolamine (n-C18:1) transporter via facilitated diffusion (periplasm), encoded by EcDH1_0855.
- 2-Acyl-sn-glycero-3-phosphoglycerol (n-C12:0) [periplasm] => 2-Acyl-sn-glycero-3-phosphoglycerol (n-C12:0) [cytosol]. 2-Acyl-sn-glycero-3-phosphoglycerol (n-C12:0) transporter via facilitated diffusion (periplasm), encoded by EcDH1_0855.
- 2-Acyl-sn-glycero-3-phosphoglycerol (n-C14:0) [periplasm] => 2-Acyl-sn-glycero-3-phosphoglycerol (n-C14:0) [cytosol]. 2-Acyl-sn-glycero-3-phosphoglycerol (n-C14:0) transporter via facilitated diffusion (periplasm), encoded by EcDH1_0855.
- 2-Acyl-sn-glycero-3-phosphoglycerol (n-C14:1) [periplasm] => 2-Acyl-sn-glycero-3-phosphoglycerol (n-C14:1) [cytosol]. 2-Acyl-sn-glycero-3-phosphoglycerol (n-C14:1) transporter via facilitated diffusion (periplasm), encoded by EcDH1_0855.
- 2-Acyl-sn-glycero-3-phosphoglycerol (n-C16:0) [periplasm] => 2-Acyl-sn-glycero-3-phosphoglycerol (n-C16:0) [cytosol]. 2-Acyl-sn-glycero-3-phosphoglycerol (n-C16:0) transporter via facilitated diffusion (periplasm), encoded by EcDH1_0855.
- 2-Acyl-sn-glycero-3-phosphoglycerol (n-C16:1) [periplasm] => 2-Acyl-sn-glycero-3-phosphoglycerol (n-C16:1) [cytosol]. 2-Acyl-sn-glycero-3-phosphoglycerol (n-C16:1) transporter via facilitated diffusion (periplasm), encoded by EcDH1_0855.
- 2-Acyl-sn-glycero-3-phosphoglycerol (n-C18:0) [periplasm] => 2-Acyl-sn-glycero-3-phosphoglycerol (n-C18:0) [cytosol]. 2-Acyl-sn-glycero-3-phosphoglycerol (n-C18:0) transporter via facilitated diffusion (periplasm), encoded by EcDH1_0855.
- 2-Acyl-sn-glycero-3-phosphoglycerol (n-C18:1) [periplasm] => 2-Acyl-sn-glycero-3-phosphoglycerol (n-C18:1) [cytosol]. 2-Acyl-sn-glycero-3-phosphoglycerol (n-C18:1) transporter via facilitated diffusion (periplasm), encoded by EcDH1_0855.
- 1,2-Diacyl-sn-glycerol (didodecanoyl, n-C12:0) [periplasm] => 1,2-Diacyl-sn-glycerol (didodecanoyl, n-C12:0) [cytosol]. 1,2 diacylglycerol transport via flipping (periplasm to cytoplasm, n-C12:0), no gene assigned.
- 1,2-Diacyl-sn-glycerol (ditetradecanoyl, n-C14:0) [periplasm] => 1,2-Diacyl-sn-glycerol (ditetradecanoyl, n-C14:0) [cytosol]. 1,2 diacylglycerol transport via flipping (periplasm to cytoplasm, n-C14:0), no gene assigned.
- 1,2-Diacyl-sn-glycerol (ditetradec-7-enoyl, n-C14:1) [periplasm] => 1,2-Diacyl-sn-glycerol (ditetradec-7-enoyl, n-C14:1) [cytosol]. 1,2 diacylglycerol transport via flipping (periplasm to cytoplasm, n-C14:1), no gene assigned.
- 1,2-Diacyl-sn-glycerol (dihexadecanoyl, n-C16:0) [periplasm] => 1,2-Diacyl-sn-glycerol (dihexadecanoyl, n-C16:0) [cytosol]. 1,2 diacylglycerol transport via flipping (periplasm to cytoplasm, n-C16:0), no gene assigned.
- 1,2-Diacyl-sn-glycerol (dihexadec-9-enoyl, n-C16:1) [periplasm] => 1,2-Diacyl-sn-glycerol (dihexadec-9-enoyl, n-C16:1) [cytosol]. 1,2 diacylglycerol transport via flipping (periplasm to cytoplasm, n-C16:1), no gene assigned.
- 1,2-Diacyl-sn-glycerol (dioctadecanoyl, n-C18:0) [periplasm] => 1,2-Diacyl-sn-glycerol (dioctadecanoyl, n-C18:0) [cytosol]. 1,2 diacylglycerol transport via flipping (periplasm to cytoplasm, n-C18:0), no gene assigned.
- 1,2-Diacyl-sn-glycerol (dioctadec-11-enoyl, n-C18:1) [periplasm] => 1,2-Diacyl-sn-glycerol (dioctadec-11-enoyl, n-C18:1) [cytosol]. 1,2 diacylglycerol transport via flipping (periplasm to cytoplasm, n-C18:1), no gene assigned.
- (R)-Propane-1,2-diol [periplasm] <=> (R)-Propane-1,2-diol [cytosol]. (R)-Propane-1,2-diol facilitated transport (periplasm), no gene assigned.
- (S)-Propane-1,2-diol [periplasm] <=> (S)-Propane-1,2-diol [cytosol]. (S)-Propane-1,2-diol facilitated transport (periplasm), no gene assigned.
- 1,4-alpha-D-glucan [periplasm] + ATP [cytosol] + H2O [cytosol] => 1,4-alpha-D-glucan [cytosol] + ADP [cytosol] + H+ [cytosol] + Phosphate [cytosol]. 1,4-alpha-D-glucan transport via ABC system (periplasm), encoded by EcDH1_3962 and EcDH1_3963 and EcDH1_3964 and EcDH1_3960.
- 3-Hydroxypropanoate [cytosol] + H+ [cytosol] => 3-Hydroxypropanoate [periplasm] + H+ [periplasm]. 3-hydroxypropionate transport via proton symport (periplasm), no gene assigned.
- Acetoacetate [periplasm] + H+ [periplasm] <=> Acetoacetate [cytosol] + H+ [cytosol]. Acetoacetate transport via proton symport  (periplasm), encoded by EcDH1_1435.
- Acetaldehyde [periplasm] <=> Acetaldehyde [cytosol]. Acetaldehyde reversible transport (periplasm), spontaneous (no gene).
- 5-Dehydro-D-gluconate [periplasm] + H+ [periplasm] <=> 5-Dehydro-D-gluconate [cytosol] + H+ [cytosol]. 5-Dehydro-D-gluconate transport via proton symport, reversible (periplasm), encoded by EcDH1_3732.
- 5-Methylthio-D-ribose [cytosol] + H+ [cytosol] => 5-Methylthio-D-ribose [periplasm] + H+ [periplasm]. 5-Methylthio-D-ribose transport via proton symport (periplasm), no gene assigned.
- N-Acetyl-D-glucosamine [periplasm] + Phosphoenolpyruvate [cytosol] => N-Acetyl-D-glucosamine 6-phosphate [cytosol] + Pyruvate [cytosol]. N-Acetyl-D-glucosamine transport via PEP:Pyr PTS  (periplasm), encoded by (EcDH1_1244 and EcDH1_2546 and EcDH1_1246 and EcDH1_1245) or (EcDH1_2958 and EcDH1_1246 and EcDH1_1245).
- H+ [periplasm] + Pyruvate [periplasm] <=> H+ [cytosol] + Pyruvate [cytosol]. Pyruvate reversible transport via proton symport (periplasm), no gene assigned.
- N-Acetylmuramate [periplasm] + Phosphoenolpyruvate [cytosol] => N-acetylmuramate 6-phosphate [cytosol] + Pyruvate [cytosol]. N-acetylmuramate transport via PEP:Pyr PTS (periplasm), encoded by EcDH1_1244 and EcDH1_1232 and EcDH1_1246 and EcDH1_1245.
- N-Acetylneuraminate [periplasm] + H+ [periplasm] => N-Acetylneuraminate [cytosol] + H+ [cytosol]. N-acetylneuraminate proton symport (periplasm), encoded by EcDH1_0482.
- N-Acetyl-D-mannosamine [periplasm] + Phosphoenolpyruvate [cytosol] => N-Acetyl-D-mannosamine 6-phosphate [cytosol] + Pyruvate [cytosol]. N-acetyl-D-mannosamine transport via PTS  (periplasm), encoded by EcDH1_1826 and EcDH1_1825 and EcDH1_1824 and EcDH1_1246 and EcDH1_1245.
- O-Acetyl-L-serine [cytosol] => O-Acetyl-L-serine [periplasm]. O-Acetyl-L-serine export via facilitated transport, encoded by EcDH1_1090 or EcDH1_2113.
- Acetate [periplasm] + H+ [periplasm] <=> Acetate [cytosol] + H+ [cytosol]. Acetate reversible transport via proton symport (periplasm), no gene assigned.
- Acetate [periplasm] + Sodium [periplasm] => Acetate [cytosol] + Sodium [cytosol]. Na+/Acetate symport (periplasm), encoded by EcDH1_3925.
- Adenine [periplasm] + H+ [periplasm] <=> Adenine [cytosol] + H+ [cytosol]. Adenine transport via proton symport (reversible) (periplasm), encoded by EcDH1_0051 or EcDH1_0039.
- 2-Oxoglutarate [periplasm] + H+ [periplasm] <=> 2-Oxoglutarate [cytosol] + H+ [cytosol]. 2-oxoglutarate reversible transport via symport (periplasm), encoded by EcDH1_1081.
- D-Alanyl-D-alanine [periplasm] + ATP [cytosol] + H2O [cytosol] => ADP [cytosol] + D-Alanyl-D-alanine [cytosol] + H+ [cytosol] + Phosphate [cytosol]. D-alanyl-D-alanine (DalaDala) transport via ABC system (periplasm), encoded by (EcDH1_2160 and EcDH1_2161 and EcDH1_2162 and EcDH1_2163 and EcDH1_2164) or (EcDH1_0168 and EcDH1_0169 and EcDH1_0170 and EcDH1_0171 and EcDH1_0172).
- Adenosine [periplasm] + H+ [periplasm] => Adenosine [cytosol] + H+ [cytosol]. Adenosine transport in via proton symport (periplasm), encoded by EcDH1_0731 or EcDH1_1265.
- Adenosine [periplasm] + H+ [periplasm] <=> Adenosine [cytosol] + H+ [cytosol]. Adenosine transport in via proton symport (periplasm), encoded by EcDH1_1256.
- Adenosylcobalamin [periplasm] + ATP [cytosol] + H2O [cytosol] => Adenosylcobalamin [cytosol] + ADP [cytosol] + H+ [cytosol] + Phosphate [cytosol]. Adenosylcobalamin transport via ABC system (periplasm), encoded by EcDH1_1931 and EcDH1_1933 and EcDH1_3444.
- L-Alanine [periplasm] + ATP [cytosol] + H2O [cytosol] => ADP [cytosol] + L-Alanine [cytosol] + H+ [cytosol] + Phosphate [cytosol]. L-alanine transport via ABC system (periplasm), encoded by EcDH1_0261 and EcDH1_0260 and EcDH1_0258 and EcDH1_0255 and EcDH1_0259.
- L-Alanine [periplasm] + H+ [periplasm] <=> L-Alanine [cytosol] + H+ [cytosol]. L-alanine transport in via proton symport (periplasm), no gene assigned.
- L-Alanine [periplasm] + H+ [periplasm] => L-Alanine [cytosol] + H+ [cytosol]. L-alanine transport in via proton symport (periplasm), encoded by EcDH1_3785.
- L-Alanine [periplasm] + Sodium [periplasm] => L-Alanine [cytosol] + Sodium [cytosol]. L-alanine transport in via sodium symport (periplasm), encoded by EcDH1_3589.
- Allantoin [periplasm] + H+ [periplasm] <=> Allantoin [cytosol] + H+ [cytosol]. Allantoin transport in via proton symport (periplasm), encoded by EcDH1_3102.
- Aerobactin [periplasm] + ATP [cytosol] + H2O [cytosol] => ADP [cytosol] + Aerobactin [cytosol] + H+ [cytosol] + Phosphate [cytosol]. Aerobactin transport via ABC system (periplasm), encoded by EcDH1_3449 and EcDH1_3451 and EcDH1_3450.
- D-Allose [periplasm] + ATP [cytosol] + H2O [cytosol] => ADP [cytosol] + D-Allose [cytosol] + H+ [cytosol] + Phosphate [cytosol]. D-allose transport via ABC system (periplasm), encoded by EcDH1_3904 and EcDH1_3903 and EcDH1_3905.
- Arbutin [periplasm] + Phosphoenolpyruvate [cytosol] => Arbutin 6-phosphate [cytosol] + Pyruvate [cytosol]. Arbutin transport via PEP:Pyr PTS (periplasm), encoded by (EcDH1_4245 and EcDH1_1246 and EcDH1_1245) or (EcDH1_0974 and EcDH1_1246 and EcDH1_1245).
- L-Ascorbate [periplasm] + Phosphoenolpyruvate [cytosol] => L-ascorbate-6-phosphate [cytosol] + Pyruvate [cytosol]. L-ascorbate transport via PEP:Pyr PTS (periplasm), encoded by EcDH1_1246 and EcDH1_1245 and EcDH1_3798 and EcDH1_3799 and EcDH1_3800.
- L-Asparagine [periplasm] + ATP [cytosol] + H2O [cytosol] => ADP [cytosol] + L-Asparagine [cytosol] + H+ [cytosol] + Phosphate [cytosol]. L-asparagine transport via ABC system (periplasm), no gene assigned.
- L-Asparagine [periplasm] + H+ [periplasm] <=> L-Asparagine [cytosol] + H+ [cytosol]. L-asparagine reversible transport via proton symport (periplasm), encoded by EcDH1_2193.
- Arsenite [cytosol] + ATP [cytosol] + H2O [cytosol] => ADP [cytosol] + Arsenite [periplasm] + H+ [cytosol] + Phosphate [cytosol]. Arsenite efflux via ATP hydrolysis (periplasm) (EC 3.6.3.16), encoded by EcDH1_0212.
- L-Aspartate [periplasm] + ATP [cytosol] + H2O [cytosol] => ADP [cytosol] + L-Aspartate [cytosol] + H+ [cytosol] + Phosphate [cytosol]. L-aspartate transport via ABC system (periplasm) (EC 3.6.3.21), encoded by EcDH1_2971 and EcDH1_2972 and EcDH1_2973 and EcDH1_2974.
- L-Aspartate [periplasm] + H+ [periplasm] <=> L-Aspartate [cytosol] + H+ [cytosol]. L-aspartate transport in via proton symport (periplasm), no gene assigned.
- L-Aspartate [periplasm] + 2 H+ [periplasm] => L-Aspartate [cytosol] + 2 H+ [cytosol]. Aspartate transport via proton symport (2 H) (periplasm), encoded by EcDH1_0185.
- L-Aspartate [periplasm] + 3 H+ [periplasm] => L-Aspartate [cytosol] + 3 H+ [cytosol]. L-asparate transport via proton symport (3 H) (periplasm), encoded by EcDH1_3854 or EcDH1_3869.
- L-Aspartate [periplasm] + H+ [periplasm] => L-Aspartate [cytosol] + H+ [cytosol]. L-aspartate transport in via proton symport (periplasm), encoded by EcDH1_3915.
- Beta-Alanine [periplasm] + H+ [periplasm] => Beta-Alanine [cytosol] + H+ [cytosol]. Beta-alanine transport in via proton symport (periplasm), encoded by EcDH1_3785.
- ATP [cytosol] + Cys Gly [periplasm] + H2O [cytosol] => ADP [cytosol] + Cys Gly [cytosol] + H+ [cytosol] + Phosphate [cytosol]. L-Cysteinylglycine (Cys-Gly) transport via ABC system (periplasm), encoded by EcDH1_0168 and EcDH1_0169 and EcDH1_0170 and EcDH1_0171 and EcDH1_0172.
- ATP [cytosol] + Choline [periplasm] + H2O [cytosol] => ADP [cytosol] + Choline [cytosol] + H+ [cytosol] + Phosphate [cytosol]. Choline transport via ABC system (periplasm), encoded by EcDH1_1529 and EcDH1_1528 and EcDH1_1527 and EcDH1_1526.
- Choline [periplasm] + H+ [periplasm] => Choline [cytosol] + H+ [cytosol]. Choline transport via proton symport (periplasm), encoded by EcDH1_3292 or EcDH1_1842.
- ATP [cytosol] + Coprogen [periplasm] + H2O [cytosol] => ADP [cytosol] + Coprogen [cytosol] + H+ [cytosol] + Phosphate [cytosol]. Coprogen transport via ABC system (periplasm), encoded by EcDH1_3449 and EcDH1_3451 and EcDH1_3450.
- N,N'-diacetylchitobiose [periplasm] + Phosphoenolpyruvate [cytosol] => Diacetylchitobiose-6-phosphate [cytosol] + Pyruvate [cytosol]. Chitobiose transport via PEP:Pyr PTS (periplasm), encoded by EcDH1_1245.
- ATP [cytosol] + L-Carnitine [periplasm] + H2O [cytosol] => ADP [cytosol] + L-Carnitine [cytosol] + H+ [cytosol] + Phosphate [cytosol]. L-carnitine transport via ABC system (periplasm), encoded by EcDH1_1006 and EcDH1_1005 and EcDH1_1004.
- L-Carnitine [periplasm] + H+ [periplasm] <=> L-Carnitine [cytosol] + H+ [cytosol]. L-carnitine outward transport (H+ antiport), encoded by EcDH1_3881.
- L-Carnitine [periplasm] + Gamma-butyrobetaine [cytosol] => L-Carnitine [cytosol] + Gamma-butyrobetaine [periplasm]. Carnitine/butyrobetaine antiporter (periplasm), encoded by EcDH1_3559.
- Cytosine [periplasm] + H+ [periplasm] => Cytosine [cytosol] + H+ [cytosol]. Cytosine transport in via proton symport (periplasm), encoded by EcDH1_3270.
- ATP [cytosol] + Crotonobetaine [periplasm] + H2O [cytosol] => ADP [cytosol] + Crotonobetaine [cytosol] + H+ [cytosol] + Phosphate [cytosol]. Crotonobetaine transport via ABC system (periplasm), encoded by EcDH1_1006 and EcDH1_1005 and EcDH1_1004.
- Crotonobetaine [periplasm] + H+ [periplasm] <=> Crotonobetaine [cytosol] + H+ [cytosol]. Cronobetaine outward transport (H+ antiport), encoded by EcDH1_3881.
- CO2 [periplasm] <=> CO2 [cytosol]. CO2 transporter via diffusion (periplasm), spontaneous (no gene).
- ATP [cytosol] + D-Cysteine [periplasm] + H2O [cytosol] => ADP [cytosol] + D-Cysteine [cytosol] + H+ [cytosol] + Phosphate [cytosol]. D-cysteine uptake via ABC system (periplasm), no gene assigned.
- Cyanate [periplasm] + H+ [periplasm] => Cyanate [cytosol] + H+ [cytosol]. Cyanate transport via proton symport (periplasm), encoded by EcDH1_3265.
- Deoxycytidine [periplasm] + H+ [periplasm] => Deoxycytidine [cytosol] + H+ [cytosol]. Deoxycytidine transport in via proton symport (periplasm), encoded by EcDH1_1265 or EcDH1_0731.
- 2-Dehydro-3-deoxy-D-gluconate [periplasm] + H+ [periplasm] <=> 2-Dehydro-3-deoxy-D-gluconate [cytosol] + H+ [cytosol]. 2-dehydro-3-deoxy-D-gluconate transport via proton symport, reversible (periplasm), encoded by EcDH1_4075.
- Cytidine [periplasm] + H+ [periplasm] => Cytidine [cytosol] + H+ [cytosol]. Cytidine transport in via proton symport (periplasm), encoded by EcDH1_1265 or EcDH1_0731.
- Cytidine [periplasm] + H+ [periplasm] <=> Cytidine [cytosol] + H+ [cytosol]. Cytidine transport in via proton symport (periplasm), encoded by EcDH1_1256.
- Biotin [periplasm] + H+ [periplasm] => Biotin [cytosol] + H+ [cytosol]. Biotin transport via proton symport (periplasm), no gene assigned.
- H+ [periplasm] + D-Lactate [periplasm] <=> H+ [cytosol] + D-Lactate [cytosol]. D-lactate transport via proton symport (periplasm), encoded by EcDH1_0102 or EcDH1_0722.
- Deoxyguanosine [periplasm] + H+ [periplasm] => Deoxyguanosine [cytosol] + H+ [cytosol]. Deoxyguanosine transport in via proton symport (periplasm), encoded by EcDH1_0731.
- Deoxyadenosine [periplasm] + H+ [periplasm] => Deoxyadenosine [cytosol] + H+ [cytosol]. Deoxyadenosine transport in via proton symport (periplasm), encoded by EcDH1_0731 or EcDH1_1265.
- Dihydroxyacetone [periplasm] <=> Dihydroxyacetone [cytosol]. Dihydroxyacetone transport via facilitated diffusion (periplasm), no gene assigned.
- D-Alanine [periplasm] + H+ [periplasm] => D-Alanine [cytosol] + H+ [cytosol]. D-alanine transport in via proton symport (periplasm), encoded by EcDH1_3785.
- Meso-2,6-Diaminoheptanedioate [periplasm] + ATP [cytosol] + H2O [cytosol] => Meso-2,6-Diaminoheptanedioate [cytosol] + ADP [cytosol] + H+ [cytosol] + Phosphate [cytosol]. M-diaminopimelic acid ABC transport (periplasm), no gene assigned.
- ATP [cytosol] + Butanesulfonate [periplasm] + H2O [cytosol] => ADP [cytosol] + Butanesulfonate [cytosol] + H+ [cytosol] + Phosphate [cytosol]. Butanesulfonate transport via ABC system (periplasm), encoded by (EcDH1_2707 and EcDH1_2710 and EcDH1_2709) or (EcDH1_3242 and EcDH1_3241 and EcDH1_3240).
- Butyrate (n-C4:0) [periplasm] + H+ [periplasm] <=> Butyrate (n-C4:0) [cytosol] + H+ [cytosol]. Butyrate transport via proton symport, reversible (periplasm), encoded by EcDH1_1435.
- Deoxyinosine [periplasm] + H+ [periplasm] => Deoxyinosine [cytosol] + H+ [cytosol]. Deoxyinosine transport in via proton symport (periplasm), encoded by EcDH1_0731.
- Dimethyl sulfoxide [periplasm] <=> Dimethyl sulfoxide [cytosol]. Dimethyl sulfoxide transport via diffusion (periplasm), spontaneous (no gene).
- H+ [periplasm] + D-Serine [periplasm] => H+ [cytosol] + D-Serine [cytosol]. D-serine transport in via proton symport (periplasm), encoded by EcDH1_3785.
- Deoxyuridine [periplasm] + H+ [periplasm] => Deoxyuridine [cytosol] + H+ [cytosol]. Deoxyuridine transport in via proton symport (periplasm), encoded by EcDH1_0731 or EcDH1_1265.
- Ethanolamine [periplasm] + H+ [periplasm] => Ethanolamine [cytosol] + H+ [cytosol]. Ethanolamine transport in via proton symport, no gene assigned.
- ATP [cytosol] + Cobinamide [periplasm] + H2O [cytosol] => ADP [cytosol] + Cobinamide [cytosol] + H+ [cytosol] + Phosphate [cytosol]. Cobinamide transport via ABC system (uptake, periplasm) (EC 3.6.3.33), encoded by EcDH1_1931 and EcDH1_1933 and EcDH1_3444.
- ATP [cytosol] + Ethanesulfonate [periplasm] + H2O [cytosol] => ADP [cytosol] + Ethanesulfonate [cytosol] + H+ [cytosol] + Phosphate [cytosol]. Ethanesulfonate transport via ABC system (periplasm), encoded by EcDH1_2707 and EcDH1_2710 and EcDH1_2709.
- Ethanol [periplasm] <=> Ethanol [cytosol]. Ethanol reversible transport via diffusion (periplasm), spontaneous (no gene).
- ATP [cytosol] + Cob(I)alamin [periplasm] + H2O [cytosol] => ADP [cytosol] + Cob(I)alamin [cytosol] + H+ [cytosol] + Phosphate [cytosol]. Cob(1)alamin transport via ABC system (periplasm) (EC 3.6.3.33), encoded by EcDH1_1931 and EcDH1_1933 and EcDH1_3444.
- D-Fructose 6-phosphate [periplasm] + 2 Phosphate [cytosol] => D-Fructose 6-phosphate [cytosol] + 2 Phosphate [periplasm]. Fructose-6-phosphate transport via phosphate antiport (periplasm), encoded by EcDH1_0037.
- Formaldehyde [periplasm] <=> Formaldehyde [cytosol]. Formaldehyde transport via diffusion (periplasm), spontaneous (no gene).
- Enterochelin [cytosol] + H+ [periplasm] => Enterochelin [periplasm] + H+ [cytosol]. Enterochelin transport (secretion), encoded by EcDH1_3035.
- D-Glucose 6-phosphate [periplasm] + 2 Phosphate [cytosol] => D-Glucose 6-phosphate [cytosol] + 2 Phosphate [periplasm]. Glucose-6-phosphate transport via phosphate antiport (periplasm), encoded by EcDH1_0037.
- Fructoselysine [periplasm] + H+ [periplasm] => Fructoselysine [cytosol] + H+ [cytosol]. Fructoselysine transport via proton symport (periplasm), encoded by EcDH1_0342.
- D-Fructuronate [periplasm] + H+ [periplasm] <=> D-Fructuronate [cytosol] + H+ [cytosol]. D-fructuronate transport via proton symport, reversible (periplasm), encoded by EcDH1_3676.
- L-Galactonate [periplasm] + H+ [periplasm] => L-Galactonate [cytosol] + H+ [cytosol]. L-galactonate transport via proton symport (periplasm), encoded by EcDH1_3641.
- D-Galactonate [periplasm] + H+ [periplasm] => D-Galactonate [cytosol] + H+ [cytosol]. D-galactonate transport via proton symport (periplasm), encoded by EcDH1_0012.
- D-Galactarate [periplasm] + H+ [periplasm] <=> D-Galactarate [cytosol] + H+ [cytosol]. D-galactarte transport via proton symport, reversible (periplasm), encoded by EcDH1_0899 or EcDH1_0578.
- D-Gluconate [periplasm] + H+ [periplasm] <=> D-Gluconate [cytosol] + H+ [cytosol]. D-gluconate transport via proton symport, reversible (periplasm), encoded by EcDH1_3676 or EcDH1_0279 or EcDH1_0298 or EcDH1_3732.
- D-Fructose [periplasm] + Phosphoenolpyruvate [cytosol] => D-Fructose 6-phosphate [cytosol] + Pyruvate [cytosol]. Fructose transport via PEP:Pyr PTS (f6p generating) (periplasm), encoded by EcDH1_1826 and EcDH1_1825 and EcDH1_1824 and EcDH1_1246 and EcDH1_1245.
- Galactitol [periplasm] + Phosphoenolpyruvate [cytosol] => Galactitol 1-phosphate [cytosol] + Pyruvate [cytosol]. Galactitol transport via PEP:Pyr PTS (periplasm), encoded by EcDH1_1563 and gatB and EcDH1_1566 and EcDH1_1246 and EcDH1_1245.
- D-Galacturonate [periplasm] + H+ [periplasm] <=> D-Galacturonate [cytosol] + H+ [cytosol]. D-galacturonate transport via proton symport, reversible (periplasm), encoded by EcDH1_0608.
- D-Glucarate [periplasm] + H+ [periplasm] <=> D-Glucarate [cytosol] + H+ [cytosol]. D-glucarate transport via proton symport, reversible (periplasm), encoded by EcDH1_0578 or EcDH1_0899.
- D-Fructose [periplasm] + Phosphoenolpyruvate [cytosol] => D-Fructose 1-phosphate [cytosol] + Pyruvate [cytosol]. D-fructose transport via PEP:Pyr PTS (periplasm), encoded by EcDH1_1491 and EcDH1_1489 and EcDH1_1246 and EcDH1_1245.
- ATP [cytosol] + D-Galactose [periplasm] + H2O [cytosol] => ADP [cytosol] + D-Galactose [cytosol] + H+ [cytosol] + Phosphate [cytosol]. D-galactose transport via ABC system (periplasm) (EC 3.6.3.17), encoded by (EcDH1_1509 and EcDH1_1508 and EcDH1_1510) or (EcDH1_3763 and EcDH1_3766 and EcDH1_3765 and EcDH1_3764).
- D-Galactose [periplasm] + H+ [periplasm] => D-Galactose [cytosol] + H+ [cytosol]. D-galactose transport in via proton symport (periplasm), encoded by EcDH1_0752.
- D-Glucosamine 6-phosphate [periplasm] + 2 Phosphate [cytosol] => D-Glucosamine 6-phosphate [cytosol] + 2 Phosphate [periplasm]. D-Glucosamine 6-phosphate transport via phosphate antiport (periplasm), encoded by EcDH1_0037.
- D-Glucosamine [periplasm] + Phosphoenolpyruvate [cytosol] => D-Glucosamine 6-phosphate [cytosol] + Pyruvate [cytosol]. D-glucosamine transport via PEP:Pyr PTS (periplasm), encoded by EcDH1_1826 and EcDH1_1825 and EcDH1_1824 and EcDH1_1246 and EcDH1_1245.
- D-Glucuronate [periplasm] + H+ [periplasm] <=> D-Glucuronate [cytosol] + H+ [cytosol]. D-glucuronate transport via proton symport, reversible (periplasm), encoded by EcDH1_4075 or EcDH1_0608.
- ATP [cytosol] + D-Glucose [periplasm] + H2O [cytosol] => ADP [cytosol] + D-Glucose [cytosol] + H+ [cytosol] + Phosphate [cytosol]. D-glucose transport via ABC system (periplasm) (EC 3.6.3.17), encoded by EcDH1_1509 and EcDH1_1508 and EcDH1_1510.
- D-Glucose [periplasm] + Phosphoenolpyruvate [cytosol] => D-Glucose 6-phosphate [cytosol] + Pyruvate [cytosol]. D-glucose transport via PEP:Pyr PTS (periplasm), encoded by (EcDH1_1244 and EcDH1_2021 and EcDH1_1246 and EcDH1_1245) or (EcDH1_1244 and EcDH1_2546 and EcDH1_1246 and EcDH1_1245) or (EcDH1_1826 and EcDH1_1825 and EcDH1_1824 and EcDH1_1246 and EcDH1_1245).
- D-Glucose [periplasm] + H+ [periplasm] => D-Glucose [cytosol] + H+ [cytosol]. D-glucose transport in via proton symport (periplasm), encoded by EcDH1_0752.
- ATP [cytosol] + L-Glutamine [periplasm] + H2O [cytosol] => ADP [cytosol] + L-Glutamine [cytosol] + H+ [cytosol] + Phosphate [cytosol]. L-glutamine transport via ABC system (periplasm) (EC 3.6.3.21), encoded by EcDH1_2831 and EcDH1_2832 and EcDH1_2833.
- ATP [cytosol] + L-Glutamate [periplasm] + H2O [cytosol] => ADP [cytosol] + L-Glutamate [cytosol] + H+ [cytosol] + Phosphate [cytosol]. L-glutamate transport via ABC system (periplasm) (EC 3.6.3.21), encoded by EcDH1_2971 and EcDH1_2972 and EcDH1_2973 and EcDH1_2974.
- 4-Aminobutanoate [cytosol] + L-Glutamate [periplasm] <=> 4-Aminobutanoate [periplasm] + L-Glutamate [cytosol]. 4-aminobutyrate/glutamate antiport (periplasm), encoded by EcDH1_2155.
- 4-Aminobutanoate [periplasm] + H+ [periplasm] => 4-Aminobutanoate [cytosol] + H+ [cytosol]. 4-aminobutyrate transport in via proton symport (periplasm), encoded by EcDH1_1020.
- L-Glutamate [periplasm] + H+ [periplasm] <=> L-Glutamate [cytosol] + H+ [cytosol]. L-glutamate transport via proton symport, reversible (periplasm), encoded by EcDH1_3915.
- L-Fucose [periplasm] + H+ [periplasm] <=> L-Fucose [cytosol] + H+ [cytosol]. L-fucose transport via proton symport (periplasm), encoded by EcDH1_0887.
- L-Glutamate [periplasm] + Sodium [periplasm] => L-Glutamate [cytosol] + Sodium [cytosol]. Na+/glutamate symport (periplasm), encoded by EcDH1_0052.
- D-Glyceraldehyde [periplasm] <=> D-Glyceraldehyde [cytosol]. Glyceraldehyde facilitated diffusion (periplasm), encoded by EcDH1_4058.
- ATP [cytosol] + Glycerol 2-phosphate [periplasm] + H2O [cytosol] => ADP [cytosol] + Glycerol 2-phosphate [cytosol] + H+ [cytosol] + Phosphate [cytosol]. Sn-Glycerol 2-phosphate transport via ABC system (periplasm), encoded by EcDH1_0263 and EcDH1_0262 and EcDH1_0265 and EcDH1_0264.
- ATP [cytosol] + Glycerol 3-phosphate [periplasm] + H2O [cytosol] => ADP [cytosol] + Glycerol 3-phosphate [cytosol] + H+ [cytosol] + Phosphate [cytosol]. Sn-Glycerol 3-phosphate transport via ABC system (periplasm) (EC 3.6.3.20), encoded by EcDH1_0263 and EcDH1_0262 and EcDH1_0265 and EcDH1_0264.
- Glycerol 3-phosphate [periplasm] + Phosphate [cytosol] => Glycerol 3-phosphate [cytosol] + Phosphate [periplasm]. Glycerol-3-phosphate : phosphate antiporter (periplasm), encoded by EcDH1_1419.
- ATP [cytosol] + Glycine betaine [periplasm] + H2O [cytosol] => ADP [cytosol] + Glycine betaine [cytosol] + H+ [cytosol] + Phosphate [cytosol]. Glycine betaine transport via ABC system (periplasm), encoded by EcDH1_1529 and EcDH1_1528 and EcDH1_1527 and EcDH1_1526.
- Glycine betaine [periplasm] + H+ [periplasm] => Glycine betaine [cytosol] + H+ [cytosol]. Glycine betaine transport via proton symport (periplasm), encoded by EcDH1_1842 or EcDH1_3881.
- (R)-Glycerate [periplasm] + H+ [periplasm] <=> (R)-Glycerate [cytosol] + H+ [cytosol]. D-glycerate transport via proton symport, reversible (periplasm), encoded by EcDH1_0899 or EcDH1_0578.
- Fumarate [periplasm] + 2 H+ [periplasm] => Fumarate [cytosol] + 2 H+ [cytosol]. Fumarate transport via proton symport (2 H) (periplasm), encoded by EcDH1_0185.
- Fumarate [periplasm] + 3 H+ [periplasm] => Fumarate [cytosol] + 3 H+ [cytosol]. Fumarate transport via proton symport (3 H) (periplasm), encoded by EcDH1_3854 or EcDH1_3869 or EcDH1_3004.
- Glycolate [periplasm] + H+ [periplasm] <=> Glycolate [cytosol] + H+ [cytosol]. Glycolate transport via proton symport, reversible (periplasm), encoded by EcDH1_0102 or EcDH1_0722.
- Glycolate [periplasm] + Sodium [periplasm] => Glycolate [cytosol] + Sodium [cytosol]. Glycolate transport via sodium symport (periplasm), encoded by EcDH1_3925.
- Glycerol [cytosol] <=> Glycerol [periplasm]. Glycerol transport via channel (periplasm), encoded by EcDH1_4058 (can also be spontaneous).
- Glycine [periplasm] + H+ [periplasm] => Glycine [cytosol] + H+ [cytosol]. Glycine transport in via proton symport (periplasm), encoded by EcDH1_3785 or EcDH1_1842.
- Glycine [periplasm] + H+ [periplasm] <=> Glycine [cytosol] + H+ [cytosol]. Glycine transport in via proton symport (periplasm), no gene assigned.
- Guanine [periplasm] + H+ [periplasm] => Guanine [cytosol] + H+ [cytosol]. Guanine transport in via proton symport (periplasm), encoded by EcDH1_0051.
- Guanine [periplasm] <=> Guanine [cytosol]. Guanine transport via diffusion (periplasm), no gene assigned.
- Glycine [periplasm] + Sodium [periplasm] => Glycine [cytosol] + Sodium [cytosol]. Glycine transport in via sodium symport (periplasm), encoded by EcDH1_3589.
- H2O [periplasm] <=> H2O [cytosol]. H2O transport via diffusion (periplasm), encoded by EcDH1_2767 (can also be spontaneous).
- Hydrogen sulfide [cytosol] => Hydrogen sulfide [periplasm]. H2s transport (periplasm), spontaneous (no gene).
- Hydrogen [periplasm] <=> Hydrogen [cytosol]. Hydrogen transport diffusion (periplasm), spontaneous (no gene).
- 3-hydroxycinnamic acid [periplasm] + H+ [periplasm] <=> 3-hydroxycinnamic acid [cytosol] + H+ [cytosol]. 3-hydroxycinnamic acid transport via proton symport, reversible (periplasm), encoded by EcDH1_3253.
- Guanosine [periplasm] + H+ [periplasm] => Guanosine [cytosol] + H+ [cytosol]. Guanosine transport in via proton symport (periplasm), encoded by EcDH1_0731.
- H+ [periplasm] + Hexanoate (n-C6:0) [periplasm] <=> H+ [cytosol] + Hexanoate (n-C6:0) [cytosol]. Hexanoate transport via proton symport, reversible (periplasm), encoded by EcDH1_1435.
- ATP [cytosol] + H2O [cytosol] + L-Histidine [periplasm] => ADP [cytosol] + H+ [cytosol] + L-Histidine [cytosol] + Phosphate [cytosol]. L-histidine transport via ABC system (periplasm) (EC 3.6.3.21), encoded by EcDH1_1347 and EcDH1_1349 and EcDH1_1350 and EcDH1_1348.
- H+ [periplasm] + L-Histidine [periplasm] <=> H+ [cytosol] + L-Histidine [cytosol]. L-histidine reversible transport via proton symport (periplasm), encoded by EcDH1_3490.
- H+ [periplasm] + L-Idonate [periplasm] <=> H+ [cytosol] + L-Idonate [cytosol]. L-idonate transport via proton symport, reversible (periplasm) (EC 3.6.3), encoded by EcDH1_3732.
- H+ [periplasm] + L-Homoserine [cytosol] => H+ [cytosol] + L-Homoserine [periplasm]. L-homoserineserine efflux via proton symport, encoded by EcDH1_2829 or EcDH1_4155.
- 3-(3-hydroxy-phenyl)propionate [periplasm] + H+ [periplasm] <=> 3-(3-hydroxy-phenyl)propionate [cytosol] + H+ [cytosol]. 3-(3-hydroxyphenyl)propionate transport via proton symport, reversible (periplasm), encoded by EcDH1_3253.
- ATP [cytosol] + H2O [cytosol] + L-Isoleucine [periplasm] => ADP [cytosol] + H+ [cytosol] + L-Isoleucine [cytosol] + Phosphate [cytosol]. L-isoleucine transport via ABC system (periplasm), encoded by EcDH1_0261 and EcDH1_0260 and EcDH1_0258 and EcDH1_0255 and EcDH1_0259.
- H+ [periplasm] + L-Isoleucine [periplasm] <=> H+ [cytosol] + L-Isoleucine [cytosol]. L-isoleucine reversible transport via proton symport (periplasm), encoded by EcDH1_3208.
- Myo-Inositol [periplasm] + Sodium [periplasm] => Myo-Inositol [cytosol] + Sodium [cytosol]. Na+/myo-inositol symporter (periplasm), encoded by EcDH1_0024.
- ATP [cytosol] + Sn-Glycero-3-phosphocholine [periplasm] + H2O [cytosol] => ADP [cytosol] + Sn-Glycero-3-phosphocholine [cytosol] + H+ [cytosol] + Phosphate [cytosol]. Sn-glycerol-3-phosphocholine transport via ABC system (periplasm), encoded by EcDH1_0263 and EcDH1_0262 and EcDH1_0265 and EcDH1_0264.
- H+ [periplasm] + Inosine [periplasm] => H+ [cytosol] + Inosine [cytosol]. Inosine transport in via proton symport (periplasm), encoded by EcDH1_0731.
- H+ [periplasm] + Inosine [periplasm] <=> H+ [cytosol] + Inosine [cytosol]. Inosine transport in via proton symport (periplasm), encoded by EcDH1_1256.
- ATP [cytosol] + H2O [cytosol] + Isethionic acid [periplasm] => ADP [cytosol] + H+ [cytosol] + Isethionic acid [cytosol] + Phosphate [cytosol]. Isethionate transport via ABC system (periplasm), encoded by (EcDH1_3242 and EcDH1_3241 and EcDH1_3240) or (EcDH1_2707 and EcDH1_2710 and EcDH1_2709).
- Hypoxanthine [periplasm] <=> Hypoxanthine [cytosol]. Hypoxanthine transport (periplasm), no gene assigned.
- ATP [cytosol] + H2O [cytosol] + KDO(2)-lipid IV(A) [cytosol] => ADP [cytosol] + H+ [cytosol] + KDO(2)-lipid IV(A) [periplasm] + Phosphate [cytosol]. KDO(2)-lipid IV A transport via ABC system (periplasm), encoded by EcDH1_2729.
- ATP [cytosol] + Sn-Glycero-3-phosphoethanolamine [periplasm] + H2O [cytosol] => ADP [cytosol] + Sn-Glycero-3-phosphoethanolamine [cytosol] + H+ [cytosol] + Phosphate [cytosol]. Sn-glycerol-3-phosphoethanolamine transport via ABC system (periplasm), encoded by EcDH1_0263 and EcDH1_0262 and EcDH1_0265 and EcDH1_0264.
- ATP [cytosol] + Glycerophosphoglycerol [periplasm] + H2O [cytosol] => ADP [cytosol] + Glycerophosphoglycerol [cytosol] + H+ [cytosol] + Phosphate [cytosol]. Sn-glycerol-3-phosphoglycerol transport via ABC system (periplasm), encoded by EcDH1_0263 and EcDH1_0262 and EcDH1_0265 and EcDH1_0264.
- H+ [periplasm] + L-Lactate [periplasm] <=> H+ [cytosol] + L-Lactate [cytosol]. L-lactate reversible transport via proton symport (periplasm), encoded by EcDH1_0102 or EcDH1_0722.